Pathway figure: Apoptosis map
Paper: Characterization of Phototransduction Gene Knockouts Revealed Important      Signaling Networks in the Light-Induced Retinal Degeneration. Jayalakshmi Krishnan, et al. J Biomed Biotechnol. 2008;2008:327468. PMC2267252, Figure 2

Caption: Apoptosis map. Expression data of Rhok−/−/Sag−/− mice was overlaid onto a hypothetical apoptosis map using the GenMAPP (http://www.genmapp.org) program. Each rectangle represents a gene in the pathway. The number on the right of the rectangle corresponds to the log 2 ratio. Genes highlighted in yellow are unchanged. Pink and red denote upregulated genes while dark and light green correspond to downregulated genes. Rhok−/−/Sag−/− mice were exposed to 1 hour of low light (450 lux) and adapted for the indicated time period of darkness.
